Reactions and enzymes of one metabolic pathway
- no enzyme assigned; ent-kaurene synthase (EC 4.2.3.19) [Arabidopsis thaliana GA2]: geranylgeranyl diphosphate = ent-kaurene + diphosphate
   note: natural substrates
   ids: MetaCyc RXN-11778; BRENDA BS392057
- no enzyme assigned: geranylgeranyl diphosphate + H2O = ent-16-a-hydroxy-kaurene + diphosphate
   note: natural substrates
   ids: MetaCyc RXN-11779
Gene names in square brackets are Swiss-Prot proteins with that EC number.

Pathway: ent -kaurene biosynthesis II (MetaCyc pathway; reactions matched in BKMS-react)